indole-3-acetate inactivation II

Organisms with evidence: Populus tremula x Populus tremuloides
Source: MetaCyc

Identifier: PWY-1962
Synonyms: IAA inactivation II; indole-3-acetic acid inactivation II
Pathway class: Indole-3-acetate Inactivation
Expected taxonomic range: Magnoliopsida
Expected taxonomic range: Magnoliopsida
References: PMID 12232425

Summary:
The plant hormone indole-3-acetic acid (IAA) can be degraded (inactivated) via either decarboxylative or non-decarboxylative oxidation. Decarboxylative oxidation involves plant peroxidase. The pathway and role of decarboxylative oxidation in IAA metabolism in higher plants are not clear. Studies in various plants on non-decarboxylative oxidation suggest it is the major catabolic route of IAA. Different plant species however employs different initial steps in non-decarboxylative oxidation. Maize readily oxidizes free IAA whereas hybrid aspen oxidizes aspartic acid-conjugated IAA (IAA-asp). Arabidopsis, on the other hand, oxidizes both free IAA and IAA-asp. These representative pathways are curated separately in the Metacyc database.

The degradation pathway in hybrid aspen as depicted here is based solely on in-vivo shoot feeding experiments [PMID 12232425]. No enzyme or gene information is currently available. The end product in the pathway, 2-oxindole-3-acetic acid, may be subjected to further hydroxylation. The position of the hydroxyl group is not identified.

Reactions in order:
1. (indol-3-yl)acetate + L-aspartate + ATP => H+ + (indol-3-yl)acetyl-L-aspartate + AMP + diphosphate (EC 6.3.-.-; RXN-2946)
   enzyme: indole-3-acetyl-aspartate synthetase [Arabidopsis thaliana], encoded by GH3.17 (At1g28130), GH3.6 (At5g54510), GH3.5 (At4g27260)
   enzyme: indole-3-acetyl-aspatate synthetase [Arabidopsis thaliana], encoded by GH3.4 (At1g59500), GH3.2, GH3.3
   enzyme: indole-3-acetyl-asparate synthetase, gene not recorded (protein indole-3-acetyl amido synthetase)
   enzyme: indole-3-acetyl-aspartate synthetase, gene not recorded (protein indole-3-acetyl-amido synthetase)
2. (indol-3-yl)acetyl-L-aspartate => (2-oxindol-3-yl)acetyl-L-aspartate (RXN-3184)
   no enzyme is linked to this step in the database
3. (2-oxindol-3-yl)acetyl-L-aspartate + H2O => 2-oxoindole-3-acetate + L-aspartate (RXN-3185)
   no enzyme is linked to this step in the database
4. (indol-3-yl)acetate + H2O + an oxidized unknown electron carrier => 2-oxoindole-3-acetate + a reduced unknown electron carrier (RXN-3181)
   enzyme: indole-3-acetic acid oxidase, gene not recorded

Genes (6): GH3.17, GH3.4, GH3.6, GH3.5, GH3.2, GH3.3
